Pentose phosphate pathway in Leuconostoc mesenteroides

Class: Carbohydrate degradation

Sub-pathway: D-ribulose 5-phosphate from D-glucose 6-phosphate (oxidative stage)
Step 1 of 3: Glucose-6-phosphate 1-dehydrogenase, gene zwf, UniProt P11411, EC 1.1.1.363
  D-glucose 6-phosphate + NAD(+) = 6-phospho-D-glucono-1,5-lactone + NADH + H(+) [RHEA:38215] PMID:11106478, PMID:11106479, PMID:1304341, PMID:4396688, PMID:9485426
  D-glucose 6-phosphate + NADP(+) = 6-phospho-D-glucono-1,5-lactone + NADPH + H(+) [RHEA:15841] PMID:11106478, PMID:11106479, PMID:1304341, PMID:4396688, PMID:9485426
  Function: Catalyzes the oxidation of glucose 6-phosphate to 6-phosphogluconolactone. Can utilize either NADP(+) or NAD(+).
  Evidence for the pathway: by sequence model
